L-methionine biosynthesis via salvage pathway in Helicobacter pylori (strain ATCC 700392 / 26695) (Campylobacter pylori)

Class: Amino-acid biosynthesis

Sub-pathway: S-methyl-5-thio-alpha-D-ribose 1-phosphate from S-methyl-5'-thioadenosine (hydrolase route)
Step 1 of 2: Aminodeoxyfutalosine nucleosidase, gene mtnN (HP_0089), UniProt O24915, EC 3.2.2.30, 3.2.2.9
  6-amino-6-deoxyfutalosine + H2O = dehypoxanthine futalosine + adenine [RHEA:33079] PMID:21098241, PMID:24083939
  S-adenosyl-L-homocysteine + H2O = S-(5-deoxy-D-ribos-5-yl)-L-homocysteine + adenine [RHEA:17805] PMID:21098241, PMID:24083939
  S-methyl-5'-thioadenosine + H2O = 5-(methylsulfanyl)-D-ribose + adenine [RHEA:13617] PMID:21098241, PMID:24083939
  5'-deoxyadenosine + H2O = 5-deoxy-D-ribose + adenine [RHEA:29859] PMID:21098241, PMID:24083939
  Function: Catalyzes the direct conversion of aminodeoxyfutalosine (AFL) into dehypoxanthine futalosine (DHFL) and adenine via the hydrolysis of the N-glycosidic bond; this reaction seems to represent an essential step in the menaquinone biosynthesis pathway in Helicobacter species. Can also probably catalyzes the hydrolysis of 5'-methylthioadenosine (MTA) and S-adenosylhomocysteine (SAH) to adenine and the corresponding thioribose, 5'-methylthioribose and S-ribosylhomocysteine, respectively. These other activities highlight the tremendous versatility of the enzyme, which also plays key roles in S-adenosylmethionine recycling and in the biosynthesis of the quorum-sensing molecule autoinducer-2. Does not act on futalosine (FL) as substrate.
